AP-sim-Ca.ode (SBML model, repository matthiaskoenig/sbmlutils)

XPP model
This model was converted from XPP ode format to SBML using sbmlutils-0.1.5a6.
# AP-sim-Ca.ode
" Ref: Brown AM (2003) Computer Methods and Programs in Biomedicine 71:25-31. init v=-71, m=0.000734, h=0.726655, n=0.001932, mca=0.003016 param gnabar=20, gkbar=2.0, gkleak=0.007, gnaleak=0.00265, Cao=1, Cai=50e-6, Pca=0.08 param ena=45, ek=-105, Cm=1, z=2 number rgas=8.315, temp=298, faraday=96480 param ton=3, toff=4, ipulse=40 Io=ipulse*heav(t-ton)*heav(toff-t)
am = 0.091*(v+38)/(1-exp(-(v+38)/5)) bm = -0.062*(v+38)/(1-EXP((v+38)/5)) ah = 0.016*EXP((-55-v)/15) bh = 2.07/(EXP((17-v)/21)+1) an = 0.01*(-45-v)/(EXP((-45-v)/5)-1) bn = 0.17*EXP((-50-v)/40) amca = 1.6/(1+EXP(-0.072*(v-5))) bmca = 0.02*(v-1.31)/(EXP((v-1.31)/5.36)-1)
ina = gnabar*(m*m*m)*h*(v-ena) ik = gkbar*(n^4)*(v-ek) ica = ((mca^2)*Pca*2e-3*2*v*(faraday^2)/(rgas*temp*1000))* \ (Cai-Cao*exp(-z*faraday*v/(rgas*temp*1000)))/(1-exp(-z*faraday*v/(rgas*temp*1000))) ikleak = gkleak*(v-ek) inaleak = gnaleak*(v-ena)
dm/dt = am*(1-m) - bm*m dh/dt = ah*(1-h) - bh*h dn/dt = an*(1-n) - bn*n dmca/dt = amca*(1-mca) - bmca*mca dv/dt = (-ina-ik-ica-ikleak-inaleak+Io)/Cm
aux ina=ina aux ik=ik aux ica=ica
# Numerical and plotting parameters for xpp @ meth=Euler, dt=0.01, total=20, xlo=0, xhi=20, ylo=-80, yhi=60 @ bounds=100000 @ xp=t, yp=v done
This file has been produced by sbmlutils.
Copyright © 2017 Matthias Koenig
Redistribution and use of any part of this model, with or without modification, are permitted provided that the following conditions are met:
Redistributions of this SBML file must retain the above copyright notice, this list of conditions and the following disclaimer.
Redistributions in a different form must reproduce the above copyright notice, this list of conditions and the following disclaimer in the documentation and/or other materials provided with the distribution.


Rules and equations
- d(m)/dt = am * (1 - m) - bm * m
- d(h)/dt = ah * (1 - h) - bh * h
- d(n)/dt = an * (1 - n) - bn * n
- d(mca)/dt = amca * (1 - mca) - bmca * mca
- d(v)/dt = (-ina - ik - ica - ikleak - inaleak + Io) / Cm
- Io = ipulse * heav(t - ton) * heav(toff - t)
- am = 0.091 * (v + 38) / (1 - exp((-(v + 38)) / 5))
- bm = (-0.062) * (v + 38) / (1 - exp((v + 38) / 5))
- ah = 0.016 * exp((-55 - v) / 15)
- bh = 2.07 / (exp((17 - v) / 21) + 1)
- an = 0.01 * (-45 - v) / (exp((-45 - v) / 5) - 1)
- bn = 0.17 * exp((-50 - v) / 40)
- amca = 1.6 / (1 + exp((-0.072) * (v - 5)))
- bmca = 0.02 * (v - 1.31) / (exp((v - 1.31) / 5.36) - 1)
- ina = gnabar * m * m * m * h * (v - ena)
- ik = gkbar * n^4 * (v - ek)
- ica = mca^2 * Pca * 0.002 * 2 * v * faraday^2 / (rgas * temp * 1000) * (Cai - Cao * exp((-z) * faraday * v / (rgas * temp * 1000))) / (1 - exp((-z) * faraday * v / (rgas * temp * 1000)))
- ikleak = gkleak * (v - ek)
- inaleak = gnaleak * (v - ena)
- t = time

Functions
- max(x, y) = {x if x > y; otherwise y}
- min(x, y) = {x if x < y; otherwise y}
- heav(x) = {0 if x < 0; 0.5 if x = 0; 1 if x > 0}
- mod(x, y) = {x - y * ceiling(x / y) if x < 0 xor y < 0; otherwise x - y * floor(x / y)}

Parameters
v = -71; m = 0.000734; h = 0.726655; n = 0.001932; mca = 0.003016; gnabar = 20; gkbar = 2; gkleak = 0.007; gnaleak = 0.00265; Cao = 1; Cai = 5e-05; Pca = 0.08
ena = 45; ek = -105; Cm = 1; z = 2; rgas = 8.315; temp = 298; faraday = 96480; ton = 3; toff = 4; ipulse = 40